Caption: Ischemia is a significant cause of acute organ injury that results from a decrease in regional oxygen delivery (such as low blood flow or hypoxemia), leading to inefficient anaerobic glycolysis as the major source of ATP production and ATP deficit. However, much of the tissue damage occurs during the reperfusion phase, leading to mitochondrial permeability transition pore opening, pro-glycolytic enzyme depletion, pro-apoptotic proteome shift and mitochondrial dysfunction inducing oxidative stress. MSC can decrease ischemia-reperfusion induced injury by: (1) Restoring ATP levels by possibly mitochondrial transfer through connexin-43 channels and replenishing depleted glycolytic enzymes; (2) Decreasing reactive oxygen species/reactive nitrogen species generated during oxidative stress by either preventing their release, circumventing the depletion of key enzymes or by transferring reactive oxygen species scavengers (such as peroxiredoxins and glutathione S-transferase) into injured cells; (3) And restoring proteomic alterations by activating pro-survival phosphatidylinositide 3-kinases/protein kinase B pathway via cluster of differentiation 73 or inhibiting p38 MAPK-caspase 3 pathway.ATP = adenosine triphosphate; CD73 = cluster of differentiation 73; MAPK = mitogen-activated protein kinases; MSC = mesenchymal stem cell; OS = oxidative stress; PI3/Akt = phosphatidylinositide 3-kinases/protein kinase B; PTP = permeability transition pore; ROS = reactive oxygen species; RNS = reactive nitrogen species; TCA = tricarboxylic acid cycle.
Paper: Cell-based Therapy for Acute Organ Injury: Preclinical Evidence and On-going Clinical Trials Using Mesenchymal Stem Cells. Antoine Monsel, et al. Anesthesiology. ;121(5):1099-1121. PMC4206665, F2
Pathway figure: Cell-based Therapy for Acute Organ Injury: Preclinical Evidence and On-going Clinical Trials Using Mesenchymal Stem Cells
